Signed pathway graph from Reactome. Organism: Homo sapiens.

- ATP activates or gives rise to (+) ADP; H+
- H+ activates or gives rise to (+) ADP; H+
- CPLX1 is released or formed from Docked serotonin loaded synaptic vesicle
- Docked serotonin loaded synaptic vesicle is a complex of Serotonin loaded synaptic vesicle, CPLX1, UniProt:P60880-1 SNAP25, Rab3-RIM complex, UniProt:P61764-1 STXBP1, UniProt:Q16623-3 STX1A
- UniProt:P61764-1 STXBP1 is released or formed from Docked serotonin loaded synaptic vesicle
- RAB3A is released or formed from Serotonin loaded synaptic vesicle, CPLX1, UniProt:P60880-1 SNAP25, Rab3-RIM complex, UniProt:P61764-1 STXBP1, UniProt:Q16623-3 STX1A, Docked serotonin loaded synaptic vesicle
- RIMS1 is released or formed from Docked serotonin loaded synaptic vesicle
- SLC18A2 is released or formed from Docked serotonin loaded synaptic vesicle
- SLC18A2 activates or gives rise to (+) Serotonin
- Serotonin is released or formed from Docked serotonin loaded synaptic vesicle
- SNARE complex is a complex of Docked serotonin loaded synaptic vesicle
- SYT1 is released or formed from Docked serotonin loaded synaptic vesicle

Genes (8): CPLX1, RAB3A, RIMS1, SLC18A2, SNAP25, STX1A, STXBP1, SYT1

Pathway: Serotonin Neurotransmitter Release Cycle